Regulator: SL1 complex
Type: complex
Organism: Homo sapiens
Identifier: SIGNOR-C464
Members: TBP, TAF1C, TAF1A, TAF1B, TAF1D

Targets:
1. SL1 complex (complex) up-regulates the activity of UBTF by binding. PMID 15970593